Benzoxazinoid biosynthesis in an unnamed organism
Subsystem of iKS1317 (BioModels BIOMD0000001087), a genome-scale metabolic model of an unnamed organism. It holds 1 reaction and 2 genes.
The model assigns no subsystems; reactions are grouped by the KEGG pathway of their KEGG reaction, so a group may be only a fragment of its pathway.

reaction | equation | compartment | EC | gene rule | PMID
tryptophan synthase (indoleglycerol phosphate) | C'-(3-Indolyl)-glycerol 3-phosphate → Glyceraldehyde 3-phosphate + Indole | cytoplasm | 4.2.1.20 | trpA [SCO2036] and SCO2037 | -